L-leucine biosynthesis in Paramagnetospirillum magneticum (strain ATCC 700264 / AMB-1) (Magnetospirillum magneticum)

Class: Amino-acid biosynthesis

Sub-pathway: L-leucine from 3-methyl-2-oxobutanoate
Step 2 of 4: 3-isopropylmalate dehydratase large subunit, gene leuC (amb4067), UniProt Q2VZV4, EC 4.2.1.33
  (2R,3S)-3-isopropylmalate = (2S)-2-isopropylmalate [RHEA:32287]
  Cofactors: [4Fe-4S] cluster
  Evidence for the pathway: by sequence model
Step 2 of 4: 3-isopropylmalate dehydratase small subunit, gene leuD (amb4068), UniProt Q2VZV3, EC 4.2.1.33
  (2R,3S)-3-isopropylmalate = (2S)-2-isopropylmalate [RHEA:32287]
  Function: Catalyzes the isomerization between 2-isopropylmalate and 3-isopropylmalate, via the formation of 2-isopropylmaleate.
  Evidence for the pathway: by sequence model
Step 3 of 4: 3-isopropylmalate dehydrogenase, gene leuB (amb4069), UniProt Q2VZV2, EC 1.1.1.85
  (2R,3S)-3-isopropylmalate + NAD(+) = 4-methyl-2-oxopentanoate + CO2 + NADH [RHEA:32271]
  Cofactors: Mg(2+), Mn(2+)
  Location: Cytoplasm
  Evidence for the pathway: by sequence model
